L-histidine degradation into L-glutamate in Staphylococcus aureus (strain JH9)

Class: Amino-acid degradation

Sub-pathway: N-formimidoyl-L-glutamate from L-histidine
Step 1 of 3: Histidine ammonia-lyase, gene hutH (SaurJH9_0008), UniProt A5INP9, EC 4.3.1.3
  L-histidine = trans-urocanate + NH4(+) [RHEA:21232]
  Location: Cytoplasm
  Evidence for the pathway: by sequence model
Step 3 of 3: Imidazolonepropionase, gene hutI (SaurJH9_2355), UniProt A5IVB2, EC 3.5.2.7
  4-imidazolone-5-propanoate + H2O = N-formimidoyl-L-glutamate [RHEA:23660]
  Cofactors: Zn(2+), Fe(3+)
  Location: Cytoplasm
  Function: Catalyzes the hydrolytic cleavage of the carbon-nitrogen bond in imidazolone-5-propanoate to yield N-formimidoyl-L-glutamate. It is the third step in the universal histidine degradation pathway.
  Evidence for the pathway: by sequence model

Sub-pathway: L-glutamate from N-formimidoyl-L-glutamate (hydrolase route)
Step 1 of 1: Formimidoylglutamase, gene hutG (SaurJH9_2359), UniProt A5IVB6, EC 3.5.3.8
  N-formimidoyl-L-glutamate + H2O = formamide + L-glutamate [RHEA:22492]
  Cofactors: Mn(2+)
  Evidence for the pathway: by sequence model
